VSIR (chromosome 10 open reading frame 54)
Signalling relations curated in SPIKE. Organism: Homo sapiens.

- Interacts with: SMAD3 (Y2H) [PMID 15231748]; PLSCR1 (Y2H) [PMID 16189514, 17145710]